# NtrC - Alteromonadales

Organism: Alteromonadales
Source: RegPrecise 3
Regulator type: Transcription factor
Regulation mode: activator (repressor)
Genomes: Pseudoalteromonas tunicata D2 (5 genes); Alteromonadales bacterium TW-7 (5 genes); Colwellia psychrerythraea 34H (5 genes); Idiomarina loihiensis L2TR (5 genes); Idiomarina baltica OS145 (3 genes); Pseudoalteromonas haloplanktis TAC125 (5 genes); Glaciecola sp. HTCC2999 (5 genes); Alteromonas macleodii 'Deep ecotype' (5 genes); Pseudoalteromonas atlantica T6c (5 genes)
Most common sites: CGCACTAAAATGGTGCA, TGCACAAATATGGTGCG, TGCACCAAATCTGTGCA, CGCACCTAAATGGTGCG, CGCACCATATTGGTGCT, TGCACGCTCTTGGTGCG

Regulated gene orthologs, most conserved first:
- glnA (Glutamine synthetase type I (EC 6.3.1.2)): 9 of 9 genomes (PTD2_06414, ATW7_15206, CPS_0400, IL2437, OS145_08988, PSHAa0166, GHTCC_010100001110, MADE_01591, Patl_1025)
- ntrB (Nitrogen regulation protein NR(II) (EC 2.7.3.-)): 9 of 9 genomes (PTD2_06404, ATW7_15216, CPS_0398, IL2436, OS145_08983, PSHAa0164, GHTCC_010100001115, MADE_01589, Patl_1027)
- ntrC (Nitrogen regulation protein NR(I), Fis family): 9 of 9 genomes (PTD2_06399, ATW7_15221, CPS_0397, IL2435, OS145_08978, PSHAa0163, GHTCC_010100001120, MADE_01588, Patl_1028)
- glnK (Nitrogen regulatory protein P-II): 8 of 9 genomes (PTD2_12849, ATW7_10498, CPS_0641, IL2164, PSHAa2258, GHTCC_010100001884, MADE_00479, Patl_0491)
- amtB (Ammonium transporter): 8 of 9 genomes (PTD2_12844, ATW7_10493, CPS_0642, IL2165, PSHAa2257, GHTCC_010100001889, MADE_00480, Patl_0492)

Biological process: Nitrogen assimilation
Effector: Phosphorylated NtrB, signal histidine kinase
Regulator family: Fis
